One subsystem of iMM1415, a genome-scale metabolic model of Mus musculus: 12 reactions and 13 genes.

1. Alanine---glyoxylate aminotransferase, EC 2.6.1.44
   L-Alanine + Glyoxylate -> Glycine + Pyruvate  (mitochondria)
   Genes: Agxt2 or Etnppl

2. Alanine---glyoxylate aminotransferase, glyoxysome, EC 2.6.1.44
   L-Alanine + Glyoxylate -> Glycine + Pyruvate  (peroxisome/glyoxysome)
   Genes: Agxt

3. L-asparaginase (mitochondrial), EC 3.5.1.38, 3.5.5.4, 3.5.1.1
   L-Asparagine + H2O -> L-Aspartate + Ammonium  (mitochondria)
   Genes: Asrgl1

4. Aspartate N-acetyltransferase, mitochondrial, EC 2.3.1.17
   Acetyl-CoA + L-Aspartate -> N-Acetyl-L-aspartate + Coenzyme A + H+  (mitochondria)

5. Aspartate transaminase, EC 2.6.1.1
   2-Oxoglutarate + L-Aspartate <-> L-Glutamate + Oxaloacetate  (mitochondria)
   Genes: Got2

6. D-aspartate oxidase, peroxisomal, EC 1.4.3.1, 1.4.3.15
   D-Aspartate + H2O + O2 -> Hydrogen peroxide + Ammonium + Oxaloacetate  (peroxisome/glyoxysome)
   Genes: Ddo or Ddo

7. Alanine racemase, EC 5.1.1.1
   L-Alanine <-> D-Alanine  (cytosol)
   Genes: Plpbp

8. N-Acetyl-L-aspartate amidohydrolase, EC 3.5.1.15, 3.5.1.14
   N-Acetyl-L-aspartate + H2O -> Acetate + L-Aspartate  (cytosol)
   Genes: Aspa or Acy3

9. Argininosuccinate synthase, EC 6.3.4.5
   L-Aspartate + ATP C10H12N5O13P3 + L-Citrulline -> AMP C10H12N5O7P + N(omega)-(L-Arginino)succinate + H+ + Diphosphate  (cytosol)
   Genes: Ass1 or Ass1

10. Argininosuccinate lyase, EC 4.3.2.1
   N(omega)-(L-Arginino)succinate <-> L-Arginine + Fumarate  (cytosol)
   Genes: Asl

11. Asparagine synthase (glutamine-hydrolysing), EC 6.3.5.4
   L-Aspartate + ATP C10H12N5O13P3 + L-Glutamine + H2O -> AMP C10H12N5O7P + L-Asparagine + L-Glutamate + H+ + Diphosphate  (cytosol)
   Genes: Asns or Asns or Asns

12. Aspartate transaminase, EC 2.6.1.1
   2-Oxoglutarate + L-Aspartate <-> L-Glutamate + Oxaloacetate  (cytosol)
   Genes: Got1

Subsystem: Alanine and Aspartate Metabolism